SynGO synapse annotation of Slc18a3
GO-CAM causal activity model. Organism: Rattus norvegicus.
Rationale: Pre-embedding immunoperoxidase and immunogold electron microscopy VAChT immunoreactivity in presynaptic terminals (Fig. 4c,d,e) and on synaptic vesicles (Fig. 4f,g,h), respectively. A rabbit polyclonal antibody directed against the C-terminus of VAChT was generated in the study. The specificity of the antibody was tested by Western Blotting (Fig. 1) and immunohistochemistry (Fig. 3 a,b). No KO-control.. Experimental description: Adult male Sprague-Dawley rats (n = 8) were given 300 IU of heparin i.p., deeply anesthetized with ...

Annotated activities:
1. activity of Slc18a3 [electron microscopy, immunodetection assay: PMID 8601799]
   occurs in: synaptic vesicle membrane (part of cholinergic synapse (part of hippocampal formation)) [PMID 8601799]

Gene products: Slc18a3